Pathway figure: Graphical abstract of this work
Paper: Transcriptome and Proteome Analysis Identify Decorin as a Principal Antifibrotic Component Trapping TGF-β1 Within Adipose-Derived Stem Cell Secretome. Lin Kang, et al. Stem Cells Int. 2025;2025(NA). PMC12084782, F7
Possible Homo sapiens genes, matched automatically to the figure's text: SMAD2, SMAD3, SMAD4, DCN

Caption: Graphical abstract of this work. Decorin (DCN) was identified as the principal antifibrotic component within the ADSC secretome by combining transcriptomic and proteomic analyses. DCN bound with TGF-β1 and prevented it from binding to the TGF receptor, thereby blocking the downstream TGF-β/smad2 signaling pathway, ultimately reducing matrix deposition in fibroblasts and alleviating fibrosis
